A compound

[Properties]
Formula: C7H14O4
Exact mass: 162.0892
Mol weight: 162.18

Name of this compound: beta-Cymaropyranose
KEGG compound C08234
Also called: D-Cymarose; Cymarose; 2,6-Dideoxy-3-O-methyl-D-ribo-hexose

[Cross-references]
CAS: 579-04-4
PubChem: 10433
ChEBI: 10366
NIKKAJI: J1.909.144I
